Organism: Erwinia carotovora subsp. atroseptica SCRI1043
Source: RegPrecise 3
Regulator type: RNA regulatory element
Size: 1 genes in 1 operons
Method: comparative genomics reconstruction; positions are relative to the first gene's start codon

Regulated operons:
Operon ribB
  Element: CTTATTCTCAGGGCG... at -327 (score 108.6)
  ribB (ECA0899): 3,4-dihydroxy-2-butanone 4-phosphate synthase

Regulon: FMN regulon
Biological process: Riboflavin biosynthesis
Effector: Flavin mononucleotide
Regulator family: RF00050
Regulog: FMN - Enterobacteriales
